Ligand: ANGPT1
Organism: Homo sapiens
Protein name: Angiopoietin-1

Receptors in cell-cell communication lists:
- TEK (Angiopoietin-1 receptor): listed by Baccin 2019 (via LIANA), CellCall (via LIANA), CellChatDB (via LIANA), CellChatDB v2, CellPhoneDB v5, CellTalkDB, Cellinker (via LIANA), ConnectomeDB2025, EMBRACE (via LIANA), Guide to Pharmacology (via LIANA), HPMR (via LIANA), ICELLNET v2, LIANA consensus, LRdb, NicheNet v1, NicheNet v2, OmniPath ligrecextra, Pavlicev 2017, Qiao 2014, Ramilowski 2015, Raredon 2019, connectomeDB2020, iTALK; ANGPT signalling; secreted signaling; Signaling by Angiopoietin; ligand-receptor; Growth factor; secreted ligand; literature supported; stimulation; ANGPT; PMID 20651738, 9723709, 8980223, 12427764, 8980224, 9204896, 21071413, 20708158, 29106382, 21858121, 20937382, 18988627, 23592718, 23331499, 28396397
- TIE1 (Tyrosine-protein kinase receptor Tie-1): listed by Baccin 2019 (via LIANA), CellTalkDB, Cellinker (via LIANA), ConnectomeDB2025, EMBRACE (via LIANA), HPMR (via LIANA), LIANA consensus, LRdb, NicheNet v1, NicheNet v2, OmniPath ligrecextra, Ramilowski 2015, Raredon 2019, connectomeDB2020, iTALK; secreted ligand; literature supported; stimulation; ANGPT; PMID 11172728, 15851516
- ITGA5 (Integrin alpha-5): listed by CellTalkDB, Cellinker (via LIANA), ConnectomeDB2025, EMBRACE (via LIANA), LIANA consensus, LRdb, NicheNet v1, NicheNet v2, OmniPath ligrecextra, Ramilowski 2015, connectomeDB2020, iTALK; secreted ligand; literature supported; predicted; PMID 15781448
- ITGB1 (Integrin beta-1): listed by Baccin 2019 (via LIANA), CellTalkDB, ConnectomeDB2025, EMBRACE (via LIANA), LIANA consensus, LRdb, NicheNet v2, OmniPath ligrecextra, Ramilowski 2015, connectomeDB2020, iTALK; secreted ligand; putative; PMID 15781448, 19379779, 15690488, 11346644
- ITGA5+ITGB1: listed by ICELLNET v2; Cell adhesion; PMID 15781448
- ITGAV+ITGB5: listed by Baccin 2019 (via LIANA)